Dual roles of CCA1 and LHY in the activation and repression of output pathways
Transcriptional activation and repression in the plant circadian clock: Revisiting core oscillator feedback loops and output pathways. Jing Li, et al. Plant Commun. 2025 Aug 11;6(8). PMC12365851, F2

Dual roles of CCA1 and LHY in the activation and repression of output pathways.(A and B) LHY and CCA1 regulate growth, development, metabolism, and yield in multiple plant species, including Arabidopsis, rice, maize, and Medicago, by modulating the expression of key genes involved in lipid and starch biosynthesis, vernalization, cell elongation, tillering, and other processes. Black arrows and bars indicate transcriptional activation and repression, respectively. Thicker arrows indicate activation of molecular modules that correspond to phenotypic outcomes, whereas thicker bars indicate repression of such modules.(C) The circadian regulators CCA1 and LHY are important for the uptake of essential nutrients in plants.(D) CCA1 and CCA1/LHY-like genes control floral timing across species.(E and F) The transcription factors CCA1 and LHY enhance plant resilience to biotic and abiotic stresses by regulating essential stress-response genes

Text mining of the figure suggests these Homo sapiens genes: CLOCK, CCA1, ABI1, ABI2
